Relations of Homo sapiens ALOX12 in Recon X, through Pathway Commons
These relations were computed from reaction records, so a cited paper may support only one of the underlying steps.

ALOX12 catalyses a step that follows the step catalysed by ACSL1 [PMID 2217179, 2377602, 15292367]; ACSL3 [PMID 2217179, 2377602, 15292367]; ACSL4 [PMID 2217179, 2377602, 15292367]; ALOX15 [PMID 10224163, 11839751]; ALOX15B [PMID 10224163, 11839751]; ALOX5 [PMID 9870464, 10224163, 11160764, 11323741]; CBR1 [PMID 1326548, 7929234]; CBR3 [PMID 1326548, 7929234]; SLC27A5 [PMID 2217179, 2377602, 10479480, 12856180, 15522816].
ALOX12 catalyses a step that precedes the step catalysed by CBR1 [PMID 1326548, 7929234, 9799565, 9862787, 11368003]; CBR3 [PMID 1326548, 7929234, 9799565, 9862787, 11368003]; EPHX2 [PMID 9870464, 10224163, 11323741, 19103881, 23504711, 25036362 and 1 more].
ALOX12 controls consumption of 14,15-DiHETE [PMID 10224163]; 15(S)-HPETE(1-) [PMID 10224163]; 5(S)-HETE [PMID 1326548, 7929234]; arachidonate [PMID 2217179, 2318885, 2377602, 8334154, 10692117, 11115402 and 3 more]; leukotriene A4(1-) [PMID 9870464, 10224163, 11323741].
ALOX12 controls production of 14,15-DiHETE [PMID 10224163]; 15(S)-HPETE(1-) [PMID 10224163]; leukotriene B4(1-) [PMID 1326548, 7929234].